Ajmaline (cpd03951) in ModelSEED biochemistry

formula C20H27N2O2, charge 1, mass 327.0; SMILES CC[C@@H]1[C@@H](O)N2[C@H]3C[C@@]45c6ccccc6[NH+](C)[C@H]4[C@@H]2C[C@H]1C3[C@H]5O; InChIKey CJDRUOGAGYHKKD-SXKXKDIKSA-O

KEGG C06542; MetaCyc CPD-4242

Formed in:
- S-Adenosyl-L-methionine + Norajmaline <=> S-Adenosyl-homocysteine + Ajmaline (rxn04111)
- H2O + 17-O-Acetylajmaline <=> Acetate + H+ + Ajmaline (rxn07344, EC 3.1.1.80)
- Norajmaline <=> Ajmaline (rxn24703)
- acetylajmaline <=> Ajmaline (rxn24704)